RHEA:79115: taurocholate + L-arginine = L-arginocholate + taurine

Left side:
- taurocholate: CHEBI:36257; formula C26H44NO7S, charge -1; SMILES C[C@H](CCC(=O)NCCS(=O)(=O)[O-])[C@H]1CC[C@H]2[C@@H]3[C@H](O)C[C@@H]4C[C@H](O)CC[C@]4(C)[C@H]3C[C@H](O)[C@]12C
- L-arginine [L-argininium(1+)]: CHEBI:32682; formula C6H15N4O2, charge 1; SMILES NC(=[NH2+])NCCC[C@H]([NH3+])C(=O)[O-]
Right side:
- L-arginocholate: CHEBI:229713; formula C30H52N4O6, charge 0; SMILES C[C@H](CCC(=O)N[C@@H](CCCNC(N)=[NH2+])C(=O)[O-])[C@H]1CC[C@H]2[C@@H]3[C@H](O)C[C@@H]4C[C@H](O)CC[C@]4(C)[C@H]3C[C@H](O)[C@]12C
- taurine [taurine zwitterion]: CHEBI:507393; formula C2H7NO3S, charge 0; SMILES [NH3+]CCS(=O)(=O)[O-]
Reaction SMILES (left to right): [H][C@@]12C[C@H](O)CC[C@]1(C)[C@@]1([H])C[C@H](O)[C@@]3(C)[C@@]([H])(CC[C@]3([H])[C@H](C)CCC(=O)NCCS(=O)(=O)[O-])[C@]1([H])[C@H](O)C2.NC(=[NH2+])NCCC[C@H]([NH3+])C(=O)[O-]>>[H][C@@]12C[C@H](O)CC[C@]1(C)[C@@]1([H])C[C@H](O)[C@@]3(C)[C@@]([H])(CC[C@]3([H])[C@H](C)CCC(=O)N[C@@H](CCCNC(N)=[NH2+])C(=O)[O-])[C@]1([H])[C@H](O)C2.[NH3+]CCS(=O)(=O)[O-]
Status: approved, chemically balanced.
Specific form of: an L-alpha-amino acid + taurocholate = an N-choloyl-L-alpha-amino acid + taurine (RHEA:79091)

Enzymes curated in Swiss-Prot (1 proteins, 1 organisms):
- Clostridium perfringens (strain 13 / Type A): cbh, Bile salt hydrolase/transferase (P54965; physiological direction left-to-right; experimental; PMID:38326608)

Literature: PMID:38326608
